# Dalpanin
KEGG compound C10416

Properties:
Formula: C26H30O12
Exact mass: 534.1737
Mol weight: 534.51

Classification:
Lipids > PK  Polyketides > PK12 Flavonoids > PK1205 Isoflavonoids
Phytochemical compounds > Flavonoids > Isoflavonoids > Isoflavanones

Cross-references:
CAS: 37376-13-9
PubChem: 12602
LIPIDMAPS: LMPK12050477
KNApSAcK: C00006180
NIKKAJI: J17.410F
